# The DUF95 (DUF95) Family (TC 9.B.98)

Transporter Classification Database family. Class 9: Incompletely Characterized Transport Systems; subclass 9.B: Putative transport proteins. 10 transport systems.

9.B.98.1.1  PF1633 protein (185aas; 5 putative TMSs)
  Example: PF1633 of Pyrococcus furiosus (Q8U0F6) [Archaea]
  Protein: Q8U0F6 - Putative uncharacterized protein - Pyrococcus furiosus - 5 TMS
  Pfam: PF01944

9.B.98.1.2  CPR_0765 (183aas; 5 TMSs)
  Example: CPR_0765 of Clostridium perfringens (Q0SUW6) [Bacteria]
  Protein: Q0SUW6 - Putative uncharacterized protein - Clostridium perfringens (strain SM101 / Type A) - 5 TMS
  PMIDs: 16825665
  Pfam: PF01944

9.B.98.1.3  DUF95 family protein (191aas; 5 TMSs)
  Example: DUF95 protein of Frankia sp. (Ccl3) (Q2JF02) [Bacteria]
  Protein: Q2JF02 - Putative membrane protein - Frankia sp. (strain CcI3) - 6 TMS
  PMIDs: 17151343
  Pfam: PF01944

9.B.98.1.4  Uncharacterized protein of 165 aas and 4 TMSs.
  Example: UP of Pyrococcus horikoshii [Euryarchaea]
  Protein: PH_RS04095 (O58600) - Putative uncharacterized protein PH0870 - Pyrococcus horikoshii (strain ATCC 700860 / DSM 12428 / JCM 9974 / NBRC 100139 / OT-3) - 4 TMS

9.B.98.1.5  Uncharacterized protein of 214 aas and 4 or 5 TMSs
  Example: UP of Methanocaldococcus jannaschii [Euryarchaea]
  Protein: MJ0706 (Q58117) - Uncharacterized protein MJ0706 - Methanocaldococcus jannaschii (strain ATCC 43067 / DSM 2661 / JAL-1 / JCM 10045 / NBRC 100440) (Methanococcus jannaschii) - 4 TMS - Cell membrane / Multi-pass membrane protein

9.B.98.1.6  Uncharacterized protein of 168 aas and 4 TMSs.
  Example: UP of Brochothrix campestris [Firmicutes]
  Protein: W7DA51 - Uncharacterized protein - Brochothrix campestris FSL F6-1037 - 4 TMS

9.B.98.1.7  Uncharacterized protein of 367 aas and 7 putative TMSs.
  Example: UP of Halobiforma lacisalsi [Euryarchaea]
  Protein: M0LLS9 - Uncharacterized protein - Halobiforma lacisalsi AJ5 - 7 TMS

9.B.98.1.8  Uncharacterized protein of 207 aas and 4 TMSs.
  Example: UP of Lactobacillus rhamnosus
  Protein: C7T873 - Uncharacterized protein - Lactobacillus rhamnosus (strain ATCC 53103 / GG) - 4 TMS

9.B.98.1.9  Stage II sporulation protein M of 335 aas and 6 TM
  Example: Sporulation of Alcanivorax gelatiniphagus
  Protein: WP_138772272.1 - stage II sporulation protein M - Alcanivorax gelatiniphagus - 6 TMS

9.B.98.2.1  Stage II Sporulation Protein M (SpoIIM) (Forms a complex with SpoIID and SpoIIP, both autolysins that help reshape septal peptidoglycan (Gutierrez et al., 2010; Chastanet and Losick, 2007)
  Example: SpoIIM of Bacillus subtilis (P37873) [Bacteria]
  Protein: spoIIM (P37873) - Stage II sporulation protein M - Bacillus subtilis (strain 168) - 5 TMS
  PMIDs: 8501064, 8969508, 9384377
  Pfam: PF01944